Acetohexamide
organism not stated, Comparative Toxicogenomics Database, MeSH D000092

Acetohexamide binds to protein:
- SFRP4 (PMID 25019556)
